Pathway: UMP biosynthesis via de novo pathway
Organism: Zymomonas mobilis subsp. mobilis (strain ATCC 31821 / ZM4 / CP4)

Class: Pyrimidine metabolism

Sub-pathway: (S)-dihydroorotate from bicarbonate
Step 1 of 3: Carbamoyl phosphate synthase small chain, gene carA (ZMO1618), UniProt O50235, EC 6.3.5.5
  hydrogencarbonate + L-glutamine + 2 ATP + H2O = carbamoyl phosphate + L-glutamate + 2 ADP + phosphate + 2 H(+) [RHEA:18633]
  L-glutamine + H2O = L-glutamate + NH4(+) [RHEA:15889]
  Function: Small subunit of the glutamine-dependent carbamoyl phosphate synthetase (CPSase). CPSase catalyzes the formation of carbamoyl phosphate from the ammonia moiety of glutamine, carbonate, and phosphate donated by ATP, constituting the first step of 2 biosynthetic pathways, one leading to arginine and/or urea and the other to pyrimidine nucleotides. The small subunit (glutamine amidotransferase) binds and cleaves glutamine to supply the large subunit with the substrate ammonia.
  Evidence for the pathway: by sequence model
Step 1 of 3: Carbamoyl phosphate synthase large chain, gene carB (ZMO1617), UniProt O50236, EC 6.3.4.16, 6.3.5.5
  hydrogencarbonate + L-glutamine + 2 ATP + H2O = carbamoyl phosphate + L-glutamate + 2 ADP + phosphate + 2 H(+) [RHEA:18633]
  hydrogencarbonate + NH4(+) + 2 ATP = carbamoyl phosphate + 2 ADP + phosphate + 2 H(+) [RHEA:18029]
  Cofactors: Mg(2+), Mn(2+)
  Evidence for the pathway: by sequence model
Step 2 of 3: Aspartate carbamoyltransferase catalytic subunit, gene pyrB (ZMO0791), UniProt Q5NPE5, EC 2.1.3.2
  carbamoyl phosphate + L-aspartate = N-carbamoyl-L-aspartate + phosphate + H(+) [RHEA:20013]
  Evidence for the pathway: by sequence model
